A compound

Properties
- Formula: C5H4N4O4
- Exact mass: 184.0233
- Mol weight: 184.11

Reactions
- Urate + Oxygen + H2O <=> this compound + Hydrogen peroxide (R02106, EC 1.7.3.3)
- this compound + H+ + H2O <=> (R)(-)-Allantoin + CO2 (R06063)
- this compound + H+ + H2O <=> (S)-Allantoin + CO2 (R06064)
- this compound + H2O <=> 5-Hydroxy-2-oxo-4-ureido-2,5-dihydro-1H-imidazole-5-carboxylate (R06601, EC 3.5.2.17)
- Urate + NADH + H+ + Oxygen <=> this compound + NAD+ + H2O (R09514, EC 1.14.13.113)

Pathways
- Purine metabolism (map00230)
- Metabolic pathways (map01100)
- Microbial metabolism in diverse environments (map01120)

Modules
- Purine degradation, xanthine => urea (M00546)

The compound described above: 5-Hydroxyisourate
KEGG compound C11821

Cross-references
- PubChem: 13985
- KNApSAcK: C00007531
- NIKKAJI: J861.998K
